Participants:
- N(4)-(alpha-D-Man-(1->3)-[alpha-D-Man-(1->2)-alpha-D-Man-(1->3)-[alpha-D-Man-(1->6)]-alpha-D-Man-(1->6)]-beta-D-Man-(1->4)-beta-D-GlcNAc-(1->4)-beta-D-GlcNAc)-L-asparaginyl-[protein] (N-glucan mannose isomer 6A1,2B2): GENERIC:14364; reactive part N(4)-(alpha-D-Man-(1->3)-[alpha-D-Man-(1->2)-alpha-D-Man-(1->3)-[alpha-D-Man-(1->6)]-alpha-D-Man-(1->6)]-beta-D-Man-(1->4)-beta-D-GlcNAc-(1->4)-beta-D-GlcNAc)-L-Asn residue (CHEBI:139498)
- H2O [water]: CHEBI:15377; formula H2O, charge 0; SMILES O
- N(4)-(alpha-D-Man-(1->3)-[alpha-D-Man-(1->3)-[alpha-D-Man-(1->6)]-alpha-D-Man-(1->6)]-beta-D-Man-(1->4)-beta-D-GlcNAc-(1->4)-beta-D-GlcNAc)-L-asparaginyl-[protein] (N-glucan mannose isomer 5A1,2): GENERIC:14367; reactive part N(4)-(alpha-D-Man-(1->3)-[alpha-D-Man-(1->3)-[alpha-D-Man-(1->6)]-alpha-D-Man-(1->6)]-beta-D-Man-(1->4)-beta-D-GlcNAc-(1->4)-beta-D-GlcNAc)-L-Asn residue (CHEBI:59087)
- beta-D-mannose [β-D-mannose]: CHEBI:28563; formula C6H12O6, charge 0; SMILES OC[C@H]1O[C@@H](O)[C@@H](O)[C@@H](O)[C@@H]1O
Reaction SMILES (left to right): *N[C@@H](CC(=O)N[C@@H]1O[C@H](CO)[C@@H](O[C@@H]2O[C@H](CO)[C@@H](O[C@@H]3O[C@H](CO[C@H]4O[C@H](CO[C@H]5O[C@H](CO)[C@@H](O)[C@H](O)[C@@H]5O)[C@@H](O)[C@H](O[C@H]5O[C@H](CO)[C@@H](O)[C@H](O)[C@@H]5O[C@H]5O[C@H](CO)[C@@H](O)[C@H](O)[C@@H]5O)[C@@H]4O)[C@@H](O)[C@H](O[C@H]4O[C@H](CO)[C@@H](O)[C@H](O)[C@@H]4O)[C@@H]3O)[C@H](O)[C@H]2NC(C)=O)[C@H](O)[C@H]1NC(C)=O)C(*)=O.[H]O[H]>>*N[C@@H](CC(=O)N[C@@H]1O[C@H](CO)[C@@H](O[C@@H]2O[C@H](CO)[C@@H](O[C@@H]3O[C@H](CO[C@H]4O[C@H](CO[C@H]5O[C@H](CO)[C@@H](O)[C@H](O)[C@@H]5O)[C@@H](O)[C@H](O[C@H]5O[C@H](CO)[C@@H](O)[C@H](O)[C@@H]5O)[C@@H]4O)[C@@H](O)[C@H](O[C@H]4O[C@H](CO)[C@@H](O)[C@H](O)[C@@H]4O)[C@@H]3O)[C@H](O)[C@H]2NC(C)=O)[C@H](O)[C@H]1NC(C)=O)C(*)=O.OC[C@H]1O[C@@H](O)[C@@H](O)[C@@H](O)[C@@H]1O
Status: approved, chemically balanced.

Literature: PMID:9592125, PMID:10915796, PMID:9719679, PMID:19181540, PMID:500665, PMID:7061502, PMID:7588811

These participants make up RHEA:56024: N(4)-(alpha-D-Man-(1->3)-[alpha-D-Man-(1->2)-alpha-D-Man-(1->3)-[alpha-D-Man-(1->6)]-alpha-D-Man-(1->6)]-beta-D-Man-(1->4)-beta-D-GlcNAc-(1->4)-beta-D-GlcNAc)-L-asparaginyl-[protein] (N-glucan mannose isomer 6A1,2B2) + H2O = N(4)-(alpha-D-Man-(1->3)-[alpha-D-Man-(1->3)-[alpha-D-Man-(1->6)]-alpha-D-Man-(1->6)]-beta-D-Man-(1->4)-beta-D-GlcNAc-(1->4)-beta-D-GlcNAc)-L-asparaginyl-[protein] (N-glucan mannose isomer 5A1,2) + beta-D-mannose
Cross-references: MetaCyc RXN-18921
Comment: RHEA:56024 part-of RHEA:56008
